Olfr225 (MGI:MGI:3030059)
GO-CAM causal activity model. Organism: Mus musculus.

Annotated activities:
- Or2w25 acts causally upstream of or within sensory perception of smell [PMID 14611657]
- Or2w25 acts causally upstream of or within G protein-coupled receptor signaling pathway [PMID 14611657]
- Or2w25 has olfactory receptor activity [PMID 14611657]
Other statements:
- Or2w25 (located in membrane) [PMID 14611657]